Relations of Homo sapiens KBTBD13 in Comparative Toxicogenomics Database, through Pathway Commons

KBTBD13 is affected by N(alpha)-methyl-L-tryptophan [PMID 31054353]; benzo[a]pyrene [PMID 27901495]; cadmium atom [PMID 24376830]; sodium arsenite [PMID 29301061]; triclosan [PMID 30510588].